Complex: Epo-R-IP(3)R type II-TRPC2 complex
Organism: Mus musculus
Source: CORUM 5.0

Subunits:
- Epor
- Itpr2
- Trpc2